MDR1 (SGD:S000003332)
GO-CAM causal activity model. Organism: Saccharomyces cerevisiae S288C.

Annotated activities:
- MDR1 has GTPase activator activity [direct assay: PMID 10559187]
- MDR1 acts in activation of GTPase activity [genetic interaction: PMID 15574876]
Other statements:
- MDR1 (located in cytoplasm) [direct assay: PMID 12807768]